Caption: Biosynthetic pathways to precolibactins. Compounds 1–13 (complete structures are shown in ) are proposed to be generated by the NRPS/PKS hybrid proteins ClbNBCHIJ. The extender unit 2-aminomalonyl (AM, highlighted in red) is produced by ClbDEF together with the first A domain of ClbH. The absence of ClbQ (in a ΔclbP ΔclbQ mutant of clb+E. coli), allowed identification of 2-AM containing compounds 14–16, via pathway A. The presence of ClbQ (in a ΔclbP background) directs to pathway B, compounds 17–19. A, adenylation; ACP, acyl carrier protein; AT, acyl transferase; C condensation; Cy, cyclization; DH, dehydratase; E, epimerase; KS, keto synthase; Ox, oxidase; PCP, peptidyl carrier protein.
Paper: Structure and Functional Analysis of ClbQ, an Unusual Intermediate-Releasing Thioesterase from the Colibactin Biosynthetic Pathway. Naga Sandhya Guntaka, et al. ACS Chem Biol. ;12(10):2598-2608. PMC5830302, F1
Pathway figure: Biosynthetic pathways to precolibactins
